Protein lipoylation via endogenous pathway in Bacillus cereus (strain B4264)

Class: Protein modification

Sub-pathway: protein N(6)-(lipoyl)lysine from octanoyl-[acyl-carrier-protein]
Member: Lipoyl synthase, gene lipA (BCB4264_A5116), UniProt B7HCZ6, EC 2.8.1.8
  [[Fe-S] cluster scaffold protein carrying a second [4Fe-4S](2+) cluster] + N(6)-octanoyl-L-lysyl-[protein] + 2 oxidized [2Fe-2S]-[ferredoxin] + 2 S-adenosyl-L-methionine + 4 H(+) = [[Fe-S] cluster scaffold protein] + N(6)-[(R)-dihydrolipoyl]-L-lysyl-[protein] + 4 Fe(3+) + 2 hydrogen sulfide + 2 5'-deoxyadenosine + 2 L-methionine + 2 reduced [2Fe-2S]-[ferredoxin] [RHEA:16585]
  Cofactors: [4Fe-4S] cluster
  Location: Cytoplasm
  Evidence for the pathway: by sequence model
